Bacillus subtilis 168: transport reactions

Source: BsubCyc

Reactions:
- Fe3+ [out] => Fe3+ [in] (TRANS-RXN8J2-113; location: extracellular space to cytosol)
   enzyme: ferric iron transporter, encoded by efeO (BSU38270) + efeU (BSU38280); evidence: experimental, PMID 23764491
- L-proline [out] => L-proline [in] (TRANS-RXN8J2-116)
   enzyme: L-proline transport, encoded by gabP (BSU06310); evidence: experimental, PMID 24142252
- a xenobiotic [in] + H2O [in] + ATP [in] <=> a xenobiotic [out] + phosphate [in] + ADP [in] (EC 3.6.3.44; 3.6.3.44-RXN; location: extracellular space to cytosol)
   enzyme: efflux transporter (ATP-binding and permease protein), encoded by bmrA (BSU34820)
- ammonium [out] => ammonium [in] (RXN-9615)
   enzyme: ammonium transporter, encoded by amtB (BSU36510); evidence: experimental, PMID 14600241
- 4-aminobutanoate [out] => 4-aminobutanoate [in] (TRANS-RXN8J2-115)
   enzyme: γ-aminobutyrate permease, encoded by gabP (BSU06310); evidence: experimental, PMID 24142252
- Ca2+ [in] + H+ [out] => Ca2+ [out] + H+ [in] (TRANS-RXN8J2-114; location: extracellular space to cytosol)
   enzyme: Ca2+/H+ antiporter, encoded by chaA (BSU07920); evidence: experimental, PMID 19543710, 23798403. Note: The Km for Ca2+ was initially measured to be 12.5 µM at pH 8.5 and 113 µM at pH 7.5 [PMID 19543710]. The Vmax of ChaA vs. pH exhibits a Gaussian distribution with an optimum at pH 7, while the Km at pH 8.5, 51 µM, is much lower than the Km at pH 7.5, 320 µM at pH 7.5 [PMID 23798403].
- α,α-trehalose [out] + phosphoenolpyruvate [in] => α,α-trehalose 6-phosphate [in] + pyruvate [in] (TRANS-RXN8J2-105; location: plasma membrane (sensu Gram-positive Bacteria))
   enzyme: phosphotransferase system (PTS) trehalose-specific enzyme IIBC component, encoded by treP (BSU07800)
- a proteinogenic amino acid [out] + H+ [out] => a proteinogenic amino acid [in] + H+ [in] (TRANS-RXN8J2-5; location: extracellular space to cytosol)
   enzyme: putative aminoacid permease, encoded by ybgF (BSU02400); evidence: computational
- D-fructose [out] + phosphoenolpyruvate [in] => β-D-fructofuranose 6-phosphate [in] + pyruvate [in] (TRANS-RXN8J2-108; location: plasma membrane (sensu Gram-positive Bacteria))
   enzyme: phosphotransferase system (PTS) fructose-specific, encoded by levG (BSU27040) + levF (BSU27050) + levE (BSU27060) + levD (BSU27070)
- L-glutamine [out] + H+ [out] => L-glutamine [in] + H+ [in] (TRANS-RXN8J2-9; location: extracellular space to cytosol)
   enzyme: glutamine transporter, encoded by glnT (BSU02420); evidence: computational
- maltose [out] + phosphoenolpyruvate [in] => α-maltose 6'-phosphate [in] + pyruvate [in] (TRANS-RXN8J2-111; location: plasma membrane (sensu Gram-positive Bacteria))
   enzyme: maltose transport, encoded by malP (BSU08200)
- choline [out] + ATP [in] + H2O [in] => choline [in] + ADP [in] + phosphate [in] (TRANS-RXN8J2-97; location: extracellular space to cytosol)
   enzyme: choline transport, encoded by opuCD (BSU33800) + opuCC (BSU33810) + opuCB (BSU33820) + opuCA (BSU33830), opuBD (BSU33700) + opuBC (BSU33710) + opuBB (BSU33720) + opuBA (BSU33730); evidence: experimental, PMID 10216873
- H+ [out] + K+ [in] => H+ [in] + K+ [out] (TRANS-RXN-42; location: extracellular space to in)
   enzyme: potassium antiporter, encoded by khtU (BSU09850)
- an antibiotic [in] + H+ [out] => an antibiotic [out] + H+ [in] (TRANS-RXN8J2-101; location: extracellular space to cytosol)
   enzyme: putative multidrug resistance protein, encoded by ymfD (BSU16825)
- Mn2+ [out] => Mn2+ [in] (TRANS-RXN8J2-17; location: extracellular space to cytosol)
   enzyme: manganese transporter, encoded by mntH (BSU04360); evidence: computational
- D-glucosamine [out] + phosphoenolpyruvate [in] => D-glucosamine 6-phosphate [in] + pyruvate [in] (TRANS-RXN8J2-104; location: plasma membrane (sensu Gram-positive Bacteria))
   enzyme: glucosamine PTS transporter, encoded by gamP (BSU02350)
- glycerol [out] => glycerol [in] (TRANS-RXN8J2-34; location: extracellular space to cytosol)
   enzyme: glycerol permease, encoded by glpF (BSU09280); evidence: computational
- β-D-glucose [out] + phosphoenolpyruvate [in] => β-D-glucose 6-phosphate [in] + pyruvate [in] (TRANS-RXN8J2-107; location: plasma membrane (sensu Gram-positive Bacteria))
   enzyme: phosphotransferase system (PTS) glucose-specific enzyme IICBA component, encoded by ptsG (BSU13890)
- L-glutamate [out] + H+ [out] => L-glutamate [in] + H+ [in] (TRANS-RXN8J2-8; location: extracellular space to cytosol)
   enzyme: proton/glutamate symport protein, encoded by gltP (BSU02340); evidence: computational
- N-acetyl-D-glucosamine [out] + phosphoenolpyruvate [in] => N-acetyl-D-glucosamine 6-phosphate [in] + pyruvate [in] (TRANS-RXN8J2-110; location: plasma membrane (sensu Gram-positive Bacteria))
   enzyme: N-acetylglucosamine transport, encoded by nagP (BSU07700)
- choline sulfate [out] + ATP [in] + H2O [in] => choline sulfate [in] + ADP [in] + phosphate [in] (TRANS-RXN8J2-96; location: extracellular space to cytosol)
   enzyme: choline sulfate transport, encoded by opuCD (BSU33800) + opuCC (BSU33810) + opuCB (BSU33820) + opuCA (BSU33830); evidence: experimental, PMID 9925583
- Mg2+ [out] => Mg2+ [in] (TRANS-RXN-141; location: plasma membrane (sensu Gram-positive Bacteria))
   enzyme: magnesium transport, encoded by mgtE (BSU13300); evidence: experimental, PMID 24415722
- an antibiotic [in] + ATP [in] + H2O [in] => an antibiotic [out] + ADP [in] + phosphate [in] (TRANS-RXN8J2-99; location: extracellular space to cytosol)
   enzyme: multidrug ABC transporter, encoded by bmrD (BSU09720) + bmrC (BSU09710); inhibited by vanadate; evidence: experimental, PMID 19167342, 21602923
- riboflavin [out] + H+ [out] => riboflavin [in] + H+ [in] (TRANS-RXN8J2-1; location: extracellular space to cytosol)
   enzyme: riboflavin-proton symporter, encoded by fmnP (BSU23050); evidence: experimental, PMID 17693491
- (S)-malate [out] + Na+ [out] => (S)-malate [in] + Na+ [in] (TRANS-RXN8J2-103; location: plasma membrane (sensu Gram-positive Bacteria))
   enzyme: Na+/malate symporter, encoded by maeN (BSU31580)
- L-proline [out] + Na+ [out] => L-proline [in] + Na+ [in] (TRANS-RXN8J2-27; location: extracellular space to cytosol)
   enzyme: proline transporter, encoded by opuE (BSU06660); evidence: computational
   enzyme: proline permease, encoded by putP (BSU03220)
- D-mannose [out] + phosphoenolpyruvate [in] => α-D-mannose 6-phosphate [in] + pyruvate [in] (TRANS-RXN8J2-106; location: plasma membrane (sensu Gram-positive Bacteria))
   enzyme: phosphotransferase system (PTS) mannose-specific enzyme IIBCA component, encoded by manP (BSU12010)
- sn-glycerol 3-phosphate [out] + H+ [out] => sn-glycerol 3-phosphate [in] + H+ [in] (TRANS-RXN8J2-6; location: extracellular space to cytosol)
   enzyme: glycerol-3-phosphate permease, encoded by glpT (BSU02140); evidence: computational
- a β-glucoside [out] + phosphoenolpyruvate [in] => a β-glucoside 6-phosphate [in] + pyruvate [in] (TRANS-RXN8J2-109; location: plasma membrane (sensu Gram-positive Bacteria))
   enzyme: phosphotransferase system (PTS) beta-glucoside-specific enzyme IIBCA component, encoded by bglP (BSU39270)
- an antibiotic [in] + ATP [in] + H2O [in] => an antibiotic [out] + ADP [in] + phosphate [in] (TRANS-RXN8J2-95; location: extracellular space to cytosol)
   enzyme: bacitracin efflux, encoded by bceB (BSU30370) + bceA (BSU30380)
   enzyme: peptide antibiotic efflux, encoded by psdB (BSU34690) + psdA (BSU34700)
- a maltodextrin [out] + ATP [in] + H2O [in] => a maltodextrin [in] + ADP [in] + phosphate [in] (TRANS-RXN8J2-112; location: plasma membrane (sensu Gram-positive Bacteria))
   enzyme: maltodextrin transport, encoded by mdxG (BSU34590) + mdxF (BSU34600) + mdxE (BSU34610)
- petrobactin [out] + ATP [in] + H2O [in] => petrobactin [in] + ADP [in] + phosphate [in] + H+ [in] (TRANS-RXN8J2-98; location: extracellular space to cytosol)
   enzyme: petrobactin transport, encoded by fpiA (BSU03830) + fpiD (BSU03820) + fpiC (BSU03810) + fpiB (BSU03800); evidence: experimental, PMID 19955416
- L-histidine [out] + H+ [out] => L-histidine [in] + H+ [in] (TRANS-RXN8J2-102; location: plasma membrane (sensu Gram-positive Bacteria))
   enzyme: histidine permease, encoded by hutM (BSU39390)
- D-sorbitol [out] + H+ [out] => D-sorbitol [in] + H+ [in] (TRANS-RXN8J2-22; location: extracellular space to cytosol)
   enzyme: H+-glucitol symporter, encoded by gutP (BSU06160); evidence: computational
- a [PTS enzyme I]-Nπ-phospho-L-histidine [in] + β-D-fructofuranose [out] => β-D-fructofuranose 1-phosphate [in] + a [PTS enzyme I]-L-histidine [in] (EC 2.7.1.69; RXN-15154; location: plasma membrane (sensu Gram-positive Bacteria))
   enzyme: phosphotransferase system (PTS) fructose-specific enzyme IIABC component, encoded by fruA (BSU14400)
- a [PTS enzyme I]-Nπ-phospho-L-histidine [in] + sucrose [out] => a [PTS enzyme I]-L-histidine [in] + sucrose 6-phosphate [in] (EC 2.7.1.69; SUCROSEPHOSPHO-RXN; location: plasma membrane (sensu Gram-positive Bacteria))
   enzyme: phosphotransferase system (PTS) sucrose-specific enzyme IIBC component, encoded by sacP (BSU38050)
- a [PTS enzyme I]-Nπ-phospho-L-histidine [in] + a sugar [out] => a [PTS enzyme I]-L-histidine [in] + a sugar phosphate [in] (EC 2.7.1.69; 2.7.1.69-RXN; location: plasma membrane (sensu Gram-positive Bacteria))
   enzyme: phosphotransferase system (PTS) mannitol-specific, encoded by mtlF (BSU03982) + mtlA (BSU03981)
   enzyme: phosphotransferase system (PTS) beta-glucoside-specific enzyme IIBCA component, encoded by bglP (BSU39270)
   enzyme: phosphotransferase system (PTS) glucose-specific enzyme IICBA component, encoded by ptsG (BSU13890)
   enzyme: phosphotransferase system (PTS) sucrose-specific enzyme IIBC component, encoded by sacP (BSU38050)
   enzyme: phosphotransferase system (PTS) glucosamine-specific enzyme IICBA component, encoded by gamP (BSU02350)
   enzyme: phosphotransferase system (PTS) trehalose-specific enzyme IIBC component, encoded by treP (BSU07800)
   enzyme: phosphotransferase system (PTS) lichenan-specific enzyme IIB component, encoded by licA (BSU38570) + licC (BSU38580) + licB (BSU38590)
   enzyme: phosphotransferase system (PTS) fructose-specific enzyme IIABC component, encoded by fruA (BSU14400)
   enzyme: putative sugar phosphotransferase enzyme II, encoded by ybbF (BSU01680); evidence: computational, PMID 22960854
   enzyme: phosphotransferase system (PTS) mannose-specific enzyme IIBCA component, encoded by manP (BSU12010)
   enzyme: phosphotransferase system (PTS) fructose-specific, encoded by levG (BSU27040) + levF (BSU27050) + levE (BSU27060) + levD (BSU27070)
- hypoxanthine [in] => hypoxanthine [out] (TRANS-RXN8J2-21; location: extracellular space to cytosol)
   enzyme: hypoxanthine efflux transporter, encoded by pbuE (BSU05800); evidence: experimental, PMID 15629952
- a carboxylate [out] => a carboxylate [in] (TRANS-RXN8J2-7; location: extracellular space to cytosol)
   enzyme: putative carboxylate transporter, encoded by ybfB (BSU02170); evidence: computational
- 2-oxoglutarate [out] => 2-oxoglutarate [in] (TRANS-RXN8J2-28; location: extracellular space to cytosol)
   enzyme: 2-oxoglutarate/malate transporter, encoded by yflS (BSU07570); evidence: computational
- nitrate [out] => nitrate [in] (TRANS-RXN8J2-13; location: extracellular space to cytosol)
   enzyme: nitrate transporter, encoded by nasA (BSU03330); evidence: computational
- myo-inositol [out] => myo-inositol [in] (TRANS-RXN8J2-24; location: extracellular space to cytosol)
   enzyme: myo-inositol transporter, encoded by iolT (BSU06230); evidence: computational
